bglap (ZFIN:ZDB-GENE-050113-4)
Organism: Danio rerio
Type: Gene Ontology causal activity model

Annotated activities:
- bglap acts causally upstream of or within response to mechanical stimulus [direct assay: PMID 23632157]